COL1A2 (collagen, type I, alpha 2)
Signalling relations curated in SPIKE. Organism: Homo sapiens.

Member of: Collagen I (alpha 1, alpha 1, alpha 2) (complex)
Upstream: MIR29C inhibits (-) COL1A2 [Sengupta 2008, PMID 18390668]
Upstream: MYB activates (+) COL1A2 by transcription regulation [Piccinini 1999, PMID 9989795]
Upstream: NFIC regulates (effect not stated) COL1A2 by transcription regulation [Lenhard 2003, PMID 12760745]
Interacts with: ITGA2 [PMID 17485091]